Reaction: butanoyl-CoA + diphosphate + AMP = ATP + butanoate + CoA
Mass and charge balanced.
Compounds:
- butanoyl-CoA (MNXM1104300; chebi:57371), C25H38N7O17P3S, charge -4, SMILES CCCC(=O)SCCNC(=O)CCNC(=O)[C@H](O)C(C)(C)COP(=O)([O-])OP(=O)([O-])OC[C@H]1O[C@@H](N2C=NC3=C2N=CN=C3N)[C@H](O)[C@@H]1OP(=O)([O-])[O-]
- diphosphate (MNXM11; chebi:33019), HO7P2, charge -3, SMILES [H]OP(=O)([O-])OP(=O)([O-])[O-]
- AMP (MNXM728294; chebi:456215), C10H12N5O7P, charge -2, SMILES NC1=NC=NC2=C1N=CN2[C@@H]1O[C@H](COP(=O)([O-])[O-])[C@@H](O)[C@H]1O
- ATP (MNXM3; chebi:30616), C10H12N5O13P3, charge -4, SMILES NC1=NC=NC2=C1N=CN2[C@@H]1O[C@H](COP(=O)([O-])OP(=O)([O-])OP(=O)([O-])[O-])[C@@H](O)[C@H]1O
- butanoate (MNXM458; chebi:17968), C4H7O2, charge -1, SMILES CCCC(=O)[O-]
- CoA (MNXM727276; chebi:57287), C21H32N7O16P3S, charge -4, SMILES CC(C)(COP(=O)([O-])OP(=O)([O-])OC[C@H]1O[C@@H](N2C=NC3=C2N=CN=C3N)[C@H](O)[C@@H]1OP(=O)([O-])[O-])[C@@H](O)C(=O)NCCC(=O)NCCS

The same reaction in each source database:
- BiGG: AMP C10H12N5O7P + Diphosphate + Butanoyl-CoA = ATP C10H12N5O13P3 + Coenzyme A + Butyrate (n-C4:0)
- BiGG: AMP C10H12N5O7P + Butanoyl-CoA + Diphosphate = ATP C10H12N5O13P3 + Butyrate (n-C4:0) + Coenzyme A
- KEGG: ATP + Butanoic acid + CoA <=> AMP + Diphosphate + Butanoyl-CoA
- MetaCyc: butanoate + coenzyme A + ATP => butanoyl-CoA + AMP + diphosphate
- Rhea: butanoate + ATP + CoA = butanoyl-CoA + AMP + diphosphate
- SABIO-RK: ATP + Coenzyme A + Butanoate = Diphosphate + AMP + Butanoyl-CoA
- ModelSEED: ATP + CoA + Butyrate = PPi + AMP + H+ + Butyryl-CoA
- VMH: Coenzyme A + ATP + Butyrate => AMP + Diphosphate + Butanoyl-CoA
- VMH: ATP + Coenzyme A + Butyrate => AMP + Diphosphate + Butanoyl-CoA

Names: Fatty-acid--CoA ligase (butanoate), mitochondrial; Carboxylic Acid:Coa Ligase (AMP-Forming); butanoate:CoA ligase (AMP-forming); Butanoate:CoA ligase (AMP-forming); ACS3; FAA1; LCFA synthetase; R01176; acid:CoA ligase (AMP-forming); acyl coenzyme A synthetase; acyl-CoA ligase; acyl-CoA synthetase; acyl-activating enzyme; acyl-coenzyme A ligase; arachidonyl-CoA synthetase; fatty acid CoA ligase; fatty acid elongase; fatty acid thiokinase (long chain); fatty acyl-coenzyme A synthetase; lignoceroyl-CoA synthase; long chain fatty acyl-CoA synthetase; long-chain acyl CoA synthetase; long-chain acyl-CoA synthetase I; long-chain acyl-CoA synthetase II; long-chain acyl-coenzyme A synthetase; long-chain fatty acyl coenzyme A synthetase; long-chain-fatty-acid-CoA ligase; oleoyl-CoA synthetase; palmitoyl coenzyme A synthetase; palmitoyl-CoA ligase; palmitoyl-CoA synthase; pristanoyl-CoA synthetase; stearoyl-CoA synthetase; thiokinase; acetate--CoA ligase; propionate--CoA ligase; medium-chain acyl-CoA ligase; long-chain-fatty-acid--CoA ligase
EC numbers: 6.2.1.1 (acetate--CoA ligase); 6.2.1.17 (propionate--CoA ligase); 6.2.1.2 (medium-chain acyl-CoA ligase); 6.2.1.3 (long-chain-fatty-acid--CoA ligase)
Source identifiers: BiGG FACOAL40im, BiGG HMR_0156, KEGG R01176, MetaCyc RXN-19193, Rhea 46172, SABIO-RK 1413, ModelSEED rxn00873, VMH FACOAL40im, VMH HMR_0156
MetaNetX MNXR147173
